(R)-pantothenate biosynthesis in Francisella tularensis subsp. holarctica (strain FTNF002-00 / FTA)

Class: Cofactor biosynthesis

Sub-pathway: (R)-pantoate from 3-methyl-2-oxobutanoate
Step 1 of 2: 3-methyl-2-oxobutanoate hydroxymethyltransferase, gene panB (FTA_0709), UniProt A7NB32, EC 2.1.2.11
  (6R)-5,10-methylene-5,6,7,8-tetrahydrofolate + 3-methyl-2-oxobutanoate + H2O = 2-dehydropantoate + (6S)-5,6,7,8-tetrahydrofolate [RHEA:11824]
  Cofactors: Mg(2+)
  Location: Cytoplasm
  Function: Catalyzes the reversible reaction in which hydroxymethyl group from 5,10-methylenetetrahydrofolate is transferred onto alpha-ketoisovalerate to form ketopantoate.
  Evidence for the pathway: by sequence model

Sub-pathway: (R)-pantothenate from (R)-pantoate and beta-alanine
Step 1 of 1: Pantothenate synthetase, gene panC (FTA_0708), UniProt A7NB31, EC 6.3.2.1
  (R)-pantoate + beta-alanine + ATP = (R)-pantothenate + AMP + diphosphate + H(+) [RHEA:10912]
  Location: Cytoplasm
  Function: Catalyzes the condensation of pantoate with beta-alanine in an ATP-dependent reaction via a pantoyl-adenylate intermediate.
  Evidence for the pathway: by sequence model
